MNXR164563: reaction in the MetaNetX namespace

Reaction: 2-hydroxy-2-(1H-indol-3-yl)acetonitrile (MNXM1100702) + O2 (MNXM735438) = H2O2 (MNXM732620) + indole-3-carbonyl nitrile (MNXM746686)
Mass and charge balanced.
Compounds:
- 2-hydroxy-2-(1H-indol-3-yl)acetonitrile (MNXM1100702; metacycM:CPD-21441), C10H8N2O, charge 0, SMILES N#CC(O)C1=CNC2=C1C=CC=C2
- O2 (MNXM735438; chebi:15379), O2, charge 0, SMILES O=O
- H2O2 (MNXM732620; chebi:16240), H2O2, charge 0, SMILES [H]OO[H]
- indole-3-carbonyl nitrile (MNXM746686; chebi:142139), C10H6N2O, charge 0, SMILES N#CC(=O)C1=CNC2=CC=CC=C21
EC numbers: 1.1.3

The same reaction in each source database:
- MetaCyc RXN-20042: 2-hydroxy-2-(1H-indol-3-yl)acetonitrile + dioxygen => indole-3-carbonyl nitrile + hydrogen peroxide
